ADENOSINE_NUCLEOTIDES_DEGRADATION_I
Arabidopsis thaliana, PlantGSEA

adenosine nucleotides degradation I

Collection: other

Genes (10):
NSH3, XDH2, URH1, AT1G16350, AT1G79470, AT3G04390, AT1G02590, URH2, XDH1, FAC1
